flufenoxuron
Mus musculus, Comparative Toxicogenomics Database, MeSH C067660

Flufenoxuron results in increased expression of protein:
- Bak1, Ddit3, Ern1, Hspa9, Rmdn3, Vapb, Vdac1 (PMID 33771252)

Flufenoxuron results in increased phosphorylation of protein:
- Akt1, Eif2s1, Mapk1, Mapk3, Mapk8, Sqstm1 (PMID 33771252)

Flufenoxuron results in decreased expression of mRNA:
- Ar, Hsd17b1, Jun, Jund (PMID 33771252)

Flufenoxuron results in increased expression of mRNA:
- Cyp17a1, Cyp19a1, Hsd17b3, Star (PMID 33771252)

Flufenoxuron results in decreased phosphorylation of protein:
- Bad, Rps6ka1, Rps6kb1 (PMID 33771252)

Flufenoxuron results in decreased expression of protein:
- Bcl2l1, Pcna (PMID 33771252)

Interactions in context:
- 2-(4-morpholinyl)-8-phenyl-4H-1-benzopyran-4-one inhibits the reaction [flufenoxuron results in increased phosphorylation of AKT1 protein] (PMID 33771252)
- pyrazolanthrone inhibits the reaction [flufenoxuron results in increased phosphorylation of AKT1 protein] (PMID 33771252)
- 2-(4-morpholinyl)-8-phenyl-4H-1-benzopyran-4-one inhibits the reaction [flufenoxuron results in increased phosphorylation of MAPK1 protein] (PMID 33771252)
- pyrazolanthrone inhibits the reaction [flufenoxuron results in increased phosphorylation of MAPK1 protein] (PMID 33771252)
- U 0126 inhibits the reaction [flufenoxuron results in increased phosphorylation of MAPK1 protein] (PMID 33771252)
- 2-(4-morpholinyl)-8-phenyl-4H-1-benzopyran-4-one inhibits the reaction [flufenoxuron results in increased phosphorylation of MAPK3 protein] (PMID 33771252)
- pyrazolanthrone inhibits the reaction [flufenoxuron results in increased phosphorylation of MAPK3 protein] (PMID 33771252)
- U 0126 inhibits the reaction [flufenoxuron results in increased phosphorylation of MAPK3 protein] (PMID 33771252)
- 2-(4-morpholinyl)-8-phenyl-4H-1-benzopyran-4-one inhibits the reaction [flufenoxuron results in increased phosphorylation of MAPK8 protein] (PMID 33771252)
- pyrazolanthrone inhibits the reaction [flufenoxuron results in increased phosphorylation of MAPK8 protein] (PMID 33771252)
- U 0126 inhibits the reaction [flufenoxuron results in increased phosphorylation of MAPK8 protein] (PMID 33771252)
- 2-(4-morpholinyl)-8-phenyl-4H-1-benzopyran-4-one promotes the reaction [flufenoxuron results in decreased phosphorylation of RPS6KA1 protein] (PMID 33771252)
- U 0126 inhibits the reaction [flufenoxuron results in decreased phosphorylation of RPS6KA1 protein] (PMID 33771252)
- 2-(4-morpholinyl)-8-phenyl-4H-1-benzopyran-4-one promotes the reaction [flufenoxuron results in decreased phosphorylation of RPS6KB1 protein] (PMID 33771252)
- pyrazolanthrone affects the reaction [flufenoxuron results in decreased phosphorylation of RPS6KB1 protein] (PMID 33771252)
- U 0126 inhibits the reaction [flufenoxuron results in decreased phosphorylation of RPS6KB1 protein] (PMID 33771252)

Effects on cell and tissue processes:
- flufenoxuron results in decreased cell population proliferation, in Leydig Cells, Cells, Cultured (PMID 33771252)
- flufenoxuron results in decreased cell population proliferation, in Sertoli Cells, Cells, Cultured (PMID 33771252)
- [flufenoxuron affects mitotic cell cycle process] which affects G0 to G1 transition, in Sertoli Cells, Cells, Cultured (PMID 33771252)
- [flufenoxuron affects mitotic cell cycle process] which results in decreased G2/M transition of mitotic cell cycle, in Sertoli Cells, Cells, Cultured (PMID 33771252)
- flufenoxuron affects mitochondrial calcium ion homeostasis, in Leydig Cells, Cells, Cultured, Mitochondria (PMID 33771252)
- flufenoxuron affects mitochondrial calcium ion homeostasis, in Sertoli Cells, Cells, Cultured, Mitochondria (PMID 33771252)
- Ruthenium Red inhibits the reaction [flufenoxuron affects mitochondrial calcium ion homeostasis], in Leydig Cells, Cells, Cultured, Mitochondria (PMID 33771252)
- Ruthenium Red inhibits the reaction [flufenoxuron affects mitochondrial calcium ion homeostasis], in Sertoli Cells, Cells, Cultured, Mitochondria (PMID 33771252)
- flufenoxuron affects mitotic cell cycle process, in Leydig Cells, Cells, Cultured (PMID 33771252)
- flufenoxuron affects mitotic cell cycle process, in Sertoli Cells, Cells, Cultured (PMID 33771252)
- [flufenoxuron affects mitotic cell cycle process] which affects mitotic S phase, in Sertoli Cells, Cells, Cultured (PMID 33771252)
- flufenoxuron affects regulation of mitochondrial membrane potential, in Leydig Cells, Cells, Cultured, Mitochondria (PMID 33771252)
- flufenoxuron affects regulation of mitochondrial membrane potential, in Sertoli Cells, Cells, Cultured, Mitochondria (PMID 33771252)
- Ruthenium Red inhibits the reaction [flufenoxuron affects regulation of mitochondrial membrane potential], in Leydig Cells, Cells, Cultured, Mitochondria (PMID 33771252)
- Ruthenium Red inhibits the reaction [flufenoxuron affects regulation of mitochondrial membrane potential], in Sertoli Cells, Cells, Cultured, Mitochondria (PMID 33771252)
